Pathway figure: Hesperidin stimulates CFTR-mediated chloride secretion and ciliary beat frequency in sinonasal epithelium
Paper: Hesperidin stimulates CFTR-mediated chloride secretion and ciliary beat frequency in sinonasal epithelium. Christopher Azbell, et al. Otolaryngol Head Neck Surg. ;143(3):397-404. PMC3073343, F1

Caption: Activators (forskolin, hesperidin) are indicated by the blue arrows; inhibitors by the red arrows (amiloride, INH-172). The structure of hesperidin is noted in the inset; the (2,3-dihydro-2-phenylchromen-4-one) nucleus of a flavone is shown in black. CBF and CFTR are activated through the PKA-dependent pathway. Hesperidin is thought to act as a CFTR channel potentiator through its interactions with the nucleotide binding domains (NBD) rather than activation (phosphorylation) of the Regulatory Domain (RD). Hesperidin also stimulates CBF through either localized changes in the composition of the periciliary fluid or an unknown mechanism that confers direct activation.
